Organism: Homo sapiens

Regulation collected from pathway and interaction resources:
1. Binding partners, no direction known: KRT31 [HuRI, IntAct; PMID 25416956, 32296183]

Intercellular roles and location: intracellular, plasma membrane

Target: CATIP
Identifier: Q7Z7H3
Protein name: Ciliogenesis-associated TTC17-interacting protein